LASS5, ceramide synthase 5 (Macaca mulatta)

Lipid-related gene in the LIPID MAPS Proteome Database (LMP014290). Gene ID 713449. UniProt F7G8B2.

Alternate names: ceramide synthase 5; LAG1 homolog, ceramide synthase 5;
Map Location: chromosome:11
Similarity: Contains TLC (TRAM/LAG1/CLN8) domain.
Subcellular Location: Nucleus
KEGG pathways: Ceramide biosynthesis; Metabolic pathways; Sphingolipid metabolism; Sphingosine biosynthesis
GO function: DNA binding (IEA); sphingosine N-acyltransferase activity (IEA)
GO process: ceramide biosynthetic process (IEA)
GO component: endoplasmic reticulum (IEA); integral component of membrane (IEA); nucleus (IEA)
Domains: Homeobox domain; Homeodomain-like; Longevity assurance, LAG1/LAC1; TRAM/LAG1/CLN8 homology domain